Candidate Homo sapiens genes, from OCR of the figure and alias matching: GNAQ, EDNRB, CXCR4, NR4A1, MAP2, MAP2K1, FST, UNK, GFRA1, GHR, HOMER1, LASP1, ERBB3, CRK, PAX8, DEFB103A, CCL20, FCGR2A, HSF1, CCR2, APP, STAT3, PRL, TRH, KISS1, GH1, PMCH, SH2B1, NPVF, NPFFR2, PYY, NPY1R, RAB27A

Caption: Ingenuity pathway analysis (IPA) of microarray data generated several genetic networks. (A) Network with RET classified as ‘Cellular Development’ and ‘Nervous System Development and Function’. (B) Network with NPY as a connection hub classified by IPA as ‘Behavior, Digestive System Development and Function’ and ‘Cell Signaling’. See .
Paper: Neuropeptide Y functions as a facilitator of GDNF-induced budding of the Wolffian duct. Yohan Choi, et al. Development. 2009 Dec 15;136(24):4213-4224. PMC2781055, F3
Pathway figure: Ingenuity pathway analysis (IPA) of microarray data generated several genetic networks
